Organism: Escherichia coli K-12
EC: 3.5.1.28

Reactions catalysed:
GlcNAc-1,6-anhMurNAc-L-Ala-?-D-Glu-DAP-D-Ala + Water => N-acetyl-β-D-glucosamine(anhydrous)-N-acetylmuramate + L-Ala-γ-D-Glu-DAP-D-Ala

Function:
Involved in N-acetylmuramoyl-L-alanine amidase activity. Hydrolyzes the link between N-acetylmuramoyl residues and L-amino acid residues in certain cell-wall glycopeptides.

Enzyme or complex: anhydro-N-acetylmuramoyl-L-alanine amidase (N-acetylmuramoyl-L-alanine amidase AmiD, amiD, UniProt P75820)